cyanogramide, cyanogramide B, cyanogramide C, cyanogramide D biosynthetic gene cluster from Actinoalloteichus caeruleus WH1-2216-6 (MIBiG BGC0002347)

Organism: Actinoalloteichus caeruleus WH1-2216-6 (NCBI taxon 2893586)
Biosynthetic class: other ('Alkaloid')
Locus: MK388866.1, positions 1-15458. Evidence linking the locus to the compound: Knock-out studies; Heterologous expression
Annotation: completeness unknown, quality questionable.

Compounds
cyanogramide: SMILES C[C@@]1(N(C(=O)C2=C[C@]3(C4=CC=CC=C4N(C3=O)C)C(=O)N21)/C=C/C5=CC=CC=C5)OC; database ids npatlas:NPA006265
cyanogramide B: SMILES CN1C2=CC=CC=C2C2=C1C(=O)N1C(=C2)C(=O)N(CCC2=CC=CC=C2)C1(C)O; database ids npatlas:NPA031550
cyanogramide C: SMILES COC1(C)N(CCC2=CC=CC=C2)C(=O)C2=CC3=C(C(=O)N21)N(C)C1=CC=CC=C31; database ids npatlas:NPA031551
cyanogramide D: SMILES COC1(C)N(C=CC2=CC=CC=C2)C(=O)C2=CC3=C(C(=O)N21)N(C)C1=CC=CC=C31; database ids npatlas:NPA031552

Genes, in cluster order
QIC03949.1 (517 aa, + strand): CyaA. predicted role: biosynthetic, additional; domain order AMP-binding
QIC03950.1 (399 aa, - strand): Orf1. predicted role: other
QIC03951.1 (314 aa, + strand): CyaB
QIC03952.1 (563 aa, + strand): CyaC. predicted role: biosynthetic, additional
QIC03953.1 (343 aa, + strand): CyaD. predicted role: biosynthetic, additional
QIC03954.1 (260 aa, - strand): CyaE. predicted role: biosynthetic, additional
QIC03955.1 (242 aa, + strand): CyaF
QIC03956.1 (417 aa, + strand): CyaG. predicted role: biosynthetic, additional; domains p450
QIC03957.1 (405 aa, + strand): CyaH. predicted role: biosynthetic, additional; domains p450
QIC03958.1 (404 aa, + strand): CyaI. predicted role: biosynthetic, additional; domains p450

References: PMID 32329169